UDP-α-D-glucuronate biosynthesis (from UDP-glucose)

Organism: Arabidopsis thaliana
Source: AraCyc 15.0

Identifier: PWY-7346
Synonyms: UDP-α-D-glucuronate biosynthesis; UDP-glucuronic acid biosynthesis (from UDP-glucose); UDP-GlcA biosynthesis
Pathway class: UDP-sugar Biosynthesis
Linked pathways: UDP-α-D-glucose -> UDP-glucose biosynthesis
Evidence: experimental
References: PMID 9737970

Summary:
General Background

UDP-α-D-glucuronate is a common compound found in all kingdoms of life. In some Gram-negative bacteria it is a precursor for synthesis of the O-antigen, a component of the outer membrane lipopolysaccharides (see superpathway of UDP-glucose-derived O-antigen building blocks biosynthesis), or of cell wall components such as colanic acid (see colanic acid building blocks biosynthesis). In some Gram-positive bacteria it is involved in the synthesis of the capsular polysaccharide [PMID 7929009].

In plants a large amount of the cell-wall biomass is derived from UDP-α-D-glucuronate through the complex interconversion of nucleotide sugars (for review see [PMID 15134748]). UDP-α-D-glucuronate is converted to a number of other sugars including UDP-α-D-galacturonate, UDP-α-D-xylose and UDP-β-L-arabinopyranose (see UDP-sugars interconversion), which form diverse plant cell wall hemicellulose polymers.

In animals UDP-α-D-glucuronate is an intermediate in the synthesis of L-ascorbate by certain organsisms (see L-ascorbate biosynthesis IV and L-ascorbate biosynthesis V). The other anomeric form, β-D-glucuronate, is found in glycosaminoglycan side chains of proteoglycan core proteins and polymers, such as hyaluronan and chondroitin sulfate. It is also the substrate for liver glucuronosyltransferases that glucuronidate xenobiotics and some endogenous compounds in an important pathway for the metabolism of toxins and drugs. The resulting glucuronides are rapidly excreted through the biliary tract or kidneys (in [PMID 9737970]).

About This Pathway

The most common route for formation of UDP-α-D-glucuronate is by the hydroxylation of UDP-α-D-glucose, catalyzed by EC 1.1.1.22, UDP-glucose 6-dehydrogenase. A second route has been observed in plants, starting with the polyol myo-inositol (see UDP-α-D-glucuronate biosynthesis (from myo-inositol)).

Steps:
1. UDP-α-D-glucose + H2O + 2 NAD+ => 3 H+ + UDP-α-D-glucuronate + 2 NADH (EC 1.1.1.22; UGD-RXN)
   enzyme: UDP-glucose 6-dehydrogenase, encoded by AT5G39320.1, AT1G26570.1, AT3G29360.1, AT5G15490.1, AT3G01010.1; evidence: computational

Genes (5): UDG4, UGD1, UGD2, UGD3, AT3G01010
